Compound: Gonyautoxin 2
KEGG compound C16856

Properties:
* Formula: C10H17N7O8S
* Exact mass: 395.0859
* Mol weight: 395.3491

Classification:
* Natural toxins > Marine biotoxins > Paralytic shellfish poisoning; PSP > Carbamate derivatives

Cross-references:
* CAS: 60508-89-6
* PubChem: 96023377
* ChEBI: 80769
* NIKKAJI: J55.607F
